Target: CYP2R1
Organism: Homo sapiens
Identifier: Q6VVX0
Protein name: Vitamin D 25-hydroxylase

Regulation collected from pathway and interaction resources:
- FOXP3 (Forkhead box protein P3) regulates transcription of CYP2R1 [HTRIdb; PMID 20554955]

Intercellular roles and location: intracellular, receptor, transmembrane